3,4-dihydroxy-1,2-epoxy-1,2,3,4-tetrahydrobenz(a)anthracene
Homo sapiens, Comparative Toxicogenomics Database, MeSH C026832

3,4-dihydroxy-1,2-epoxy-1,2,3,4-tetrahydrobenz(a)anthracene results in increased expression of mRNA:
- BAX, BTG2, CDKN1A, ERCC1, GADD45A, OGG1, POLH, PPP1R15A, SMUG1, TRIAP1, UNG, ZMAT3 (PMID 22236718)

Effects on cell and tissue processes:
- 3,4-dihydroxy-1,2-epoxy-1,2,3,4-tetrahydrobenz(a)anthracene affects positive regulation of cell death, in Hep G2 Cells (PMID 22236718)
